Organism: Escherichia coli (strain 55989 / EAEC)

Sub-pathway: 4-aminobutanal from putrescine (transaminase route)
Step 1 of 1: Putrescine aminotransferase, gene patA (EC55989_3487), UniProt B7LH08, EC 2.6.1.82, 2.6.1.29
  an alkane-alpha,omega-diamine + 2-oxoglutarate => an omega-aminoaldehyde + L-glutamate [RHEA:18217]
  putrescine + 2-oxoglutarate => 1-pyrroline + L-glutamate + H2O [RHEA:12268]
  cadaverine + 2-oxoglutarate => 5-aminopentanal + L-glutamate [RHEA:61624]
  Cofactors: pyridoxal 5'-phosphate
  Function: Catalyzes the aminotransferase reaction from putrescine to 2-oxoglutarate, leading to glutamate and 4-aminobutanal, which spontaneously cyclizes to form 1-pyrroline. This is the first step in one of two pathways for putrescine degradation, where putrescine is converted into 4-aminobutanoate (gamma-aminobutyrate or GABA) via 4-aminobutanal. Also functions as a cadaverine transaminase in a a L-lysine degradation pathway to succinate that proceeds via cadaverine, glutarate and L-2-hydroxyglutarate.
  Evidence for the pathway: by sequence model

Sub-pathway: 4-aminobutanoate from 4-aminobutanal
Step 1 of 1: Gamma-aminobutyraldehyde dehydrogenase, gene patD (EC55989_1576), UniProt B7L6F9, EC 1.2.1.19, 1.2.1.-
  4-aminobutanal + NAD(+) + H2O => 4-aminobutanoate + NADH + 2 H(+) [RHEA:19105]
  5-aminopentanal + NAD(+) + H2O => 5-aminopentanoate + NADH + 2 H(+) [RHEA:61632]
  Evidence for the pathway: by sequence model

Pathway: putrescine degradation (amine and polyamine degradation) in Escherichia coli (strain 55989 / EAEC).
